INSR
Type: protein
Organism: Homo sapiens
Identifier: P06213
Protein name: Insulin receptor

Curated causal relations that act on it:
IGF2 (Insulin-like growth factor 2) up-regulates INSR by binding.
  Evidence (PMID 9281335; Homo sapiens): Therefore, these results provide genetic evidence that the growth-promoting function of igf-ii during mouse embryogenesis is mediated in part by signaling through the insulin receptor.

INS (Insulin) up-regulates the activity of INSR by binding.
  Evidence (PMID 16956584; Cricetulus griseus): Insulin binds to the alpha subunit of the insulin receptor (IR) on the cell surface.
  Evidence (PMID 2550426; Homo sapiens): Our previous studies indicated that amino acid residues 240-250 in the cysteine-rich region of the human insulin receptor alpha-subunit constitute a site in which insulin binds.

FURIN (Furin) up-regulates the activity of INSR by cleavage.
  Evidence (PMID 25527501; Homo sapiens, LoVo cell): Here we demonstrate that the two IR isoforms are similarly cleaved by furin, but when this furin-dependent maturation is inefficient, IR proforms move to the cell surface where the proprotein convertase PACE4 selectively supports IRB maturation.

PCSK6 (Proprotein convertase subtilisin/kexin type 6) up-regulates the activity of INSR by cleavage.
  Evidence (PMID 25527501; Homo sapiens, LoVo cell): Here we demonstrate that the two IR isoforms are similarly cleaved by furin, but when this furin-dependent maturation is inefficient, IR proforms move to the cell surface where the proprotein convertase PACE4 selectively supports IRB maturation.

PTPRG (Receptor-type tyrosine-protein phosphatase gamma) up-regulates the activity of INSR by dephosphorylation at Tyr1189 (RDIYETDyYRKGGKG), Tyr1190 (DIYETDYyRKGGKGL), Tyr999 (YASSNPEyLSASDVF).
  Evidence (PMID 25624455; in vitro): PTPRG activation by the P1-WD peptide affected the tyrosine phosphorylation of several signaling molecules. Data analysis identified 31 molecules whose phosphorylation was modified in a statistically significant manner (Table I). inhibition of ABL1, BMX, BTK, DAB1, ITGB1, JAK2, KDR, KIT, LIMK1, MET, PDGFRB, SHC1, and VCL correlates with tyrosine dephosphorylation. In contrast, SRC inhibition correlates with hyperphosphorylation of the inhibitory Tyr530 residue and with dephosphorylation of the activatory Tyr419. Moreover, CDK2 and CTTN inhibition correlates with a hyperphosphorylation of the inhibitory Tyr15 and Tyr470, respectively. In contrast, a subgroup of 13 proteins, including BLNK, DOK2, ERBB2, GRIN2B, INSR, PDGFRA, PRKCD, PXN, STAT1, STAT2, STAT3, STAT5A, and ZAP70, appears to be activated by PTPRG activity.

AMPK (complex: PRKAB2, PRKAG1, PRKAA2, PRKAA1, PRKAG3, PRKAG2, PRKAB1) up-regulates INSR by phosphorylation.
  Evidence (PMID 22207502; Homo sapiens, muscle): Ampk phosphorylates and activates theinsulinreceptor, providing a direct link between ampk and theinsulin pathway.

INSR (Insulin receptor) up-regulates the activity of INSR by phosphorylation at Tyr1190 (DIYETDYyRKGGKGL), Tyr1361 (SYEEHIPyTHMNGGK), Tyr1185 (FGMTRDIyETDYYRK), Tyr1189 (RDIYETDyYRKGGKG), Tyr992 (DGPLGPLyASSNPEY), Tyr1355 (SLGFKRSyEEHIPYT), Tyr999 (YASSNPEyLSASDVF), Tyr1011 (DVFPCSVyVPDEWEV).
  Evidence (PMID 2449432; in vitro): We identified the major autophosphorylation sites in the insulin receptor and correlated their phosphorylation with the phosphotransferase activity of the receptor on synthetic peptides. We conclude that 1) autophosphorylation of the insulin receptor begins by phosphorylation of Tyr-1146 and either Tyr-1150 or Tyr-1151;
  Evidence (PMID 3166375; in vitro): This approach revealed that insulin stimulates autophosphorylation of the insulin-receptor beta-subunit in vitro on at least seven tyrosine residues distributed among three distinct domainsAt least two further tyrosine residues appeared to be phosphorylated after those in domains 2 and 3. These residues probably residue within a domain lying in close proximity to the inner face of the plasma membrane containing tyrosines 953, 960 and 972

MTOR (Serine/threonine-protein kinase mTOR) up-regulates the activity of INSR by phosphorylation.
  Evidence (PMID 26584640; Homo sapiens): Both recombinant mTOR and immunoprecipitated mTORC2 phosphorylate IGF-IR and InsR on Tyr1131/1136 and Tyr1146/1151, respectively. Here we show that mTOR possesses unexpected tyrosine kinase activity and activates IGF-IR and InsR.

PRKAA2 (5'-AMP-activated protein kinase catalytic subunit alpha-2) up-regulates INSR by phosphorylation; acting in AMPK.
  Evidence (PMID 22207502; Homo sapiens, muscle): Ampk phosphorylates and activates theinsulinreceptor, providing a direct link between ampk and theinsulin pathway.

ENPP1 (Ectonucleotide pyrophosphatase/phosphodiesterase family member 1) down-regulates the activity of INSR by binding.
  Evidence (PMID 10615944; Homo sapiens): Plasma cell membrane glycoprotein-1 (PC-1) inhibits insulin receptor (IR) tyrosine kinase activity and subsequent cellular signaling. PC-1 may inhibit the IR by interacting directly with a specific region in the IR alpha-subunit.

GRB10 (Growth factor receptor-bound protein 10) down-regulates INSR by binding.
  Evidence (PMID 21659604; Homo sapiens): Grb10 negatively regulates growth factor signaling. It binds the insulin and insulin-like growth factor 1 (igf-1) receptors;mice without grb10 are larger and exhibit enhanced insulin sensitivity.

GRB14 (Growth factor receptor-bound protein 14) down-regulates the activity of INSR by binding.
  Evidence (PMID 24535599): Growth factor receptor-bound protein 14 (Grb14) interacts with insulin receptor (IR) through the between PH and SH2 (BPS) domain. Grb14-IR complex formation is initiated by insulin stimulation, and the binding event results in the inhibition of insulin signalling.

SH2B2 (SH2B adapter protein 2) down-regulates INSR by binding.
  Evidence (PMID 11498022; Homo sapiens, ovary): APS couples c-Cbl to the insulin receptor, resulting in ubiquitination of the insulin receptor.

2-[[2-[[1-[2-(dimethylamino)-1-oxoethyl]-5-methoxy-2,3-dihydroindol-6-yl]amino]-7H-pyrrolo[2,3-d]pyrimidin-4-yl]amino]-6-fluoro-N-methylbenzamide (chemical) down-regulates INSR by chemical inhibition.
  Evidence (Other; Homo sapiens; Selleck)

4-[[(2S)-2-(3-chlorophenyl)-2-hydroxyethyl]amino]-3-[4-methyl-6-(4-morpholinyl)-1,3-dihydrobenzimidazol-2-ylidene]-2-pyridinone (chemical) down-regulates INSR by chemical inhibition.
  Evidence (Other; Homo sapiens; Selleck)

BMS-554417 (chemical) down-regulates INSR by chemical inhibition.
  Evidence (Other; Homo sapiens; Selleck)

BMS-754807 (chemical) down-regulates the activity of INSR by chemical inhibition.
  Evidence (PMID 19996272; Homo sapiens, rhabdomyosarcoma cell): BMS-754807, a small molecule inhibitor of insulin-like growth factor-1R/IR

Linsitinib (chemical) down-regulates the activity of INSR by chemical inhibition.
  Evidence (PMID 24712877; Mus musculus): Effects of the antitumor drug OSI-906, a dual inhibitor of IGF-1 receptor and insulin receptor, on the glycemic control, β-cell functions, and β-cell proliferation in male mice

N-(2,6-difluorophenyl)-5-[3-[2-[5-ethyl-2-methoxy-4-[4-(4-methylsulfonyl-1-piperazinyl)-1-piperidinyl]anilino]-4-pyrimidinyl]-2-imidazo[1,2-a]pyridinyl]-2-methoxybenzamide (chemical) down-regulates INSR by chemical inhibition.
  Evidence (Other; Homo sapiens; Selleck)

NVP-AEW541 (chemical) down-regulates INSR by chemical inhibition.
  Evidence (Other; Homo sapiens; Selleck)

PTPN1 (Tyrosine-protein phosphatase non-receptor type 1) down-regulates the activity of INSR by dephosphorylation at Tyr1189 (RDIYETDyYRKGGKG), Tyr1190 (DIYETDYyRKGGKGL), Tyr1185 (FGMTRDIyETDYYRK).
  Evidence (PMID 22124607; Homo sapiens): Moreover, we reported that TCPTP knockdown in PTP1B deficient MEFS further enhanced IR activation, consistent with the two PTPs acting in a coordinated manner to attenuate insulin signalling . Therefore, the inhibition of PTPs such as PTP1B that attenuate IR activation and signalling might be particularly effective in alleviating insulin resistance. The prototypic family member PTP1B (encoded by PTPN1) dephosphorylates the IR beta subunit Y1162 and Y1163 activation loop autophosphorylation site to attenuate insulin signalling in vivo .
  Evidence (PMID 11579209; Mus musculus, NIH-3T3 cell): Ptp1b is a protein tyrosine phosphatase that negatively regulates insulin sensitivity by dephosphorylating the insulin receptor.
  Evidence (PMID 16582879; Homo sapiens, HEK-293 cell): Binding of insulin to the IR results in autophosphorylation of each beta‐subunit on at least six different tyrosines. This autophosphorylation occurs first on three tyrosines located in the activation loop of the kinase domain (Y1158, 1162 and 1163), resulting in the stabilization of the kinase in an active conformation. Termination of the signal involves inactivation of the IR by dephosphorylation of the three tyrosines of the kinase domain (Tonks, 2003). PTP1B is a protein tyrosine phosphatase located in the endoplasmic reticulum that has an important role in the dephosphorylation of these tyrosines after internalization of the IR

PTPN12 (Tyrosine-protein phosphatase non-receptor type 12) down-regulates INSR by dephosphorylation at Tyr1190 (DIYETDYyRKGGKGL), Tyr1189 (RDIYETDyYRKGGKG), Tyr999 (YASSNPEyLSASDVF), Tyr1185 (FGMTRDIyETDYYRK).
  Evidence (PMID 10734133; in vitro): Interestingly, all PTPs that were tested could completely dephosphorylate the receptor, given sufficient time, including a negative control (PTP-PEST) that failed to bind IRK as a trapping mutant.
  Evidence (PMID 8454633; Homo sapiens, HeLa cell, muscle, skeletal muscle): Autophosphorylated on tyrosine residues in response to insulin. Dephosphorylated by ptpreand ptpn1 at tyr-999, tyr-1185, tyr-1189 and tyr-1190.
  Evidence (PMID 10734133; Homo sapiens): Autophosphorylated on tyrosine residues in response to insulin. Dephosphorylated by ptpreand ptpn1 at tyr-999, tyr-1185, tyr-1189 and tyr-1190.
  Evidence (PMID 8454633; in vitro): Intrinsic activity was demonstrated in vitro against a variety of phosphotyrosine-containing substrates including BIRK, the autophosphorylated cytoplasmic kinase domain of the insulin receptor beta subunit.

PTPN13 (Tyrosine-protein phosphatase non-receptor type 13) down-regulates INSR by dephosphorylation at Tyr1185 (FGMTRDIyETDYYRK), Tyr999 (YASSNPEyLSASDVF), Tyr1190 (DIYETDYyRKGGKGL), Tyr1189 (RDIYETDyYRKGGKG).
  Evidence (PMID 15611135; Homo sapiens): We demonstrate that ptpl1, like ptp1b, interacts with and dephosphorylates a bis-phosphorylated insulin receptor peptide more efficiently than monophosphorylated peptides, indicating that ptpl1 may down-regulate the phosphatidylinositol 3-kinase pathway, by dephosphorylating insulin or growth factor receptors that contain tandem phosphotyrosines.

PTPN2 (Tyrosine-protein phosphatase non-receptor type 2) down-regulates the activity of INSR by dephosphorylation at Tyr1190 (DIYETDYyRKGGKGL), Tyr1189 (RDIYETDyYRKGGKG).
  Evidence (PMID 30230471; Homo sapiens): In keeping with the overall improvement in insulin sensitivity we found that insulin-induced IR Y1162/Y1163 tyrosine phosphorylation and activation and downstream PI3K/AKT signaling in the liver (as monitored by AKT Ser-473 phosphorylation) were dramatically enhanced by POMC TCPTP deficiency (Figure 4h). This would suggest that TCPTP deletion, or decreased TCPTP in POMC neurons in response to feeding, represses HGP by enhancing IR signaling and permitting POMC neurons to be activated by insulin.
  Evidence (PMID 12612081; Homo sapiens, HEK-293 cell): In this study, we investigated the downregulation of insulin receptor (IR) signaling by TCPTP. In response to insulin stimulation, the TC48-D182A and TC45-D182A substrate-trapping mutants formed stable complexes with the endogenous tyrosine-phosphorylated IR beta-subunit in 293 cells. IR β-subunit phosphorylated on tyrosine and specifically on tyrosines 1162 and 1163 could be coimmunoprecipitated with the TC48-D182A and TC45-D182A mutants but not the wild-type TC48 or TC45 in response to insulin

PTPN2 (Tyrosine-protein phosphatase non-receptor type 2) down-regulates INSR by dephosphorylation at Tyr1189 (RDIYETDyYRKGGKG), Tyr1190 (DIYETDYyRKGGKGL), Tyr999 (YASSNPEyLSASDVF), Tyr1185 (FGMTRDIyETDYYRK).
  Evidence (PMID 10734133; Homo sapiens): Finally, we have tested the set of ptps for their ability to dephosphorylate a phosphopeptide corresponding to the irk autophosphorylation site. tc-ptp, sap-1, and ptp-1b all tested positive, but ptp-? Showed no activity, although the same gst-ptp preparation could efficiently convert pnpp (tablei). Interestingly, many other ptps showed activity, namely dep-1, glepp-1, lar, ptp-?, -?, -?, And shp-1.
  Evidence (PMID 1373652; Homo sapiens): The question of whether protein tyrosine phosphatases (ptpases) dephosphorylate a multiply phosphorylated peptide in a random or ordered manner was investigated using the synthetic triphosphotyrosyl peptide trdiy(p)etdy(p)y(p)rk, corresponding to the major sites of autophosphorylation of the insulin receptor, as a substrate for four purified ptpases.

PTPN6 (Tyrosine-protein phosphatase non-receptor type 6) down-regulates INSR by dephosphorylation at Tyr999 (YASSNPEyLSASDVF), Tyr1190 (DIYETDYyRKGGKGL), Tyr1189 (RDIYETDyYRKGGKG), Tyr1185 (FGMTRDIyETDYYRK).
  Evidence (PMID 10734133; Homo sapiens): Finally, we have tested the set of ptps for their ability to dephosphorylate a phosphopeptide corresponding to the irk autophosphorylation site. tc-ptp, sap-1, and ptp-1b all tested positive, but ptp-? Showed no activity, although the same gst-ptp preparation could efficiently convert pnpp (tablei). Interestingly, many other ptps showed activity, namely dep-1, glepp-1, lar, ptp-?, -?, -?, And shp-1.

PTPN9 (Tyrosine-protein phosphatase non-receptor type 9) down-regulates INSR by dephosphorylation at Tyr999 (YASSNPEyLSASDVF), Tyr1189 (RDIYETDyYRKGGKG), Tyr1190 (DIYETDYyRKGGKGL), Tyr1185 (FGMTRDIyETDYYRK).
  Evidence (PMID 16679294; Homo sapiens): Ectopic expression of ptp-meg2 in cells inhibited insulin-induced phosphorylation of the insulin receptor, while rnai-mediated reduction of ptp-meg2 transcript levels enhanced insulin action

PTPRB (Receptor-type tyrosine-protein phosphatase beta) down-regulates INSR by dephosphorylation at Tyr1190 (DIYETDYyRKGGKGL), Tyr999 (YASSNPEyLSASDVF), Tyr1189 (RDIYETDyYRKGGKG), Tyr1185 (FGMTRDIyETDYYRK).
  Evidence (PMID 10734133; Homo sapiens): Identification of tyrosine phosphatases that dephosphorylate the insulin receptor.

PTPRE (Receptor-type tyrosine-protein phosphatase epsilon) down-regulates the activity of INSR by dephosphorylation at Tyr1190 (DIYETDYyRKGGKGL), Tyr1189 (RDIYETDyYRKGGKG), Tyr999 (YASSNPEyLSASDVF), Tyr1185 (FGMTRDIyETDYYRK).
  Evidence (PMID 15738637; Rattus norvegicus, hepatocyte): In this study, we showed that receptor-type PTPepsilon (PTP epsilonM) dephosphorylated IR in rat primary hepatocytes and tyrosines 972, 1158, 1162 and 1163  These results suggest that PTPepsilonM is a negative regulator of IR signaling and involved in insulin-induced glucose metabolism mainly through direct dephosphorylation and inactivation of IR in hepatocytes and liver.

PTPRF (Receptor-type tyrosine-protein phosphatase F) down-regulates INSR by dephosphorylation at Tyr1189 (RDIYETDyYRKGGKG), Tyr999 (YASSNPEyLSASDVF), Tyr1185 (FGMTRDIyETDYYRK), Tyr1190 (DIYETDYyRKGGKGL).
  Evidence (PMID 10734133; Homo sapiens): Lar ptpase shows strong preference for dephosphorylation first at py5 (at tri-, di-, and monophosphotyrosyl levels). Initially this regioselectivity gives the y5(py9)(py10) diphospho regioisomer, followed by equal dephosphorylation at py9 or py10 to give the corresponding monophosphoryl species on the way to fully dephosphorylated product.
  Evidence (PMID 10734133; Homo sapiens): Many cellular receptors signal via tyrosine phosphorylation. The tyrosine kinases required for this activity are often recruited upon ligand bindingAlternatively, receptors themselves have kinase activity, like insulin receptors. In either case, the receptors are returned to their original state through the activity of protein-tyrosine phosphatases (PTPs)The major candidate PTPs previously implicated in IRK dephosphorylation are PTP-1b and LAR.
  Evidence (PMID 1303753; Homo sapiens): Lar ptpase shows strong preference for dephosphorylation first at py5 (at tri-, di-, and monophosphotyrosyl levels). Initially this regioselectivity gives the y5(py9)(py10) diphospho regioisomer, followed by equal dephosphorylation at py9 or py10 to give the corresponding monophosphoryl species on the way to fully dephosphorylated product.

PTPRH (Receptor-type tyrosine-protein phosphatase H) down-regulates INSR by dephosphorylation at Tyr999 (YASSNPEyLSASDVF), Tyr1185 (FGMTRDIyETDYYRK), Tyr1189 (RDIYETDyYRKGGKG), Tyr1190 (DIYETDYyRKGGKGL).
  Evidence (PMID 10734133; Homo sapiens): These results, combined with secondary dephosphorylation tests, confirm and extend earlier findings that ptp-1b and t-cell ptp are physiological enzymes for the insulin receptor kinase

PTPRJ (Receptor-type tyrosine-protein phosphatase eta) down-regulates INSR by dephosphorylation at Tyr1190 (DIYETDYyRKGGKGL), Tyr999 (YASSNPEyLSASDVF), Tyr1189 (RDIYETDyYRKGGKG), Tyr1185 (FGMTRDIyETDYYRK).
  Evidence (PMID 1715686; Homo sapiens): Dephosphorylation of autophosphorylated insulin and epidermal-growth-factor receptors by two major subtypes of protein-tyrosine-phosphatase from human placenta.
  Evidence (PMID 10734133; Homo sapiens): Ptp-1b and t-cell ptp are physiological enzymes for the insulin receptor kinase.
  Evidence (PMID 10734133; Homo sapiens): These results, combined with secondary dephosphorylation tests, confirm and extend earlier findings that ptp-1b and t-cell ptp are physiological enzymes for the insulin receptor kinase.

CBL (E3 ubiquitin-protein ligase CBL) down-regulates INSR by ubiquitination.
  Evidence (PMID 11498022; Homo sapiens): Aps couples c-cbl to theinsulinreceptor, resulting in ubiquitination of theinsulinreceptor

MARCHF1 (E3 ubiquitin-protein ligase MARCHF1) destabilizes INSR by ubiquitination.
  Evidence (PMID 27577745; Homo sapiens): MARCH1 ubiquitinates INSR to decrease cell surface INSR levels, but unlike other INSR ubiquitin ligases, MARCH1 acts in the basal state rather than after insulin stimulation.

PRKCA (Protein kinase C alpha type) acts, with unknown effect, on INSR by phosphorylation at Ser1064 (KTVNESAsLRERIEF), Thr1362 (YEEHIPYtHMNGGKK), Ser1062 (AVKTVNEsASLRERI).
  Evidence (PMID 7926007; in vitro): Identification of serines-1035/1037 in the kinase domain of the insulin receptor as protein kinase C alpha mediated phosphorylation sites.
  Evidence (PMID 8463287; in vitro): Therefore, the present study directly identifies threonine 1336 in the HIR as a phosphorylation site for insulin and PMA.